# PAF1 complex
Organism: Homo sapiens
Complex Portal accession: CPX-2381
Also called: Polymerase Associated Factor 1 Complex; PAF1C complex

A multifunctional complex involved in many aspects of RNA polymerase II (Pol II) transcriptional regulation, including transcriptional elongation, 3'-terminal end processing, and histone modification. Role in 3-prime end formation of mRNAs, required for the recruitment of cleavage and polyadenylation factors CFT1 and PCF11 to RNA polymerase II.

Gene Ontology: Cdc73/Paf1 complex (GO:0016593); transcription elongation by RNA polymerase II promoter (GO:0006368); RNA polymerase II complex binding (GO:0000993); nucleus (GO:0005634)

Components:
1. CDC73 (Parafibromin, UniProt Q6P1J9)
2. CTR9 (RNA polymerase-associated protein CTR9 homolog, UniProt Q6PD62)
3. PAF1 (RNA polymerase II-associated factor 1 homolog, UniProt Q8N7H5)
4. LEO1 (RNA polymerase-associated protein LEO1, UniProt Q8WVC0)
5. RTF1 (RNA polymerase-associated protein RTF1 homolog, UniProt Q92541)
6. SKIC8 (Superkiller complex protein 8, UniProt Q9GZS3)

Reactome: R-HSA-8866690
PDB structures: 4M6T
hu.MAP: huMAP3_02343.1
Evidence: physical interaction evidence used in manual assertion (ECO:0000353); intact:EBI-2607872
References: PMID 20178742, PMID 33811920